Inhibin
Signalling relations curated in SPIKE. Organism: Homo sapiens.
The inhibin beta A subunit, or the inhibin beta B subunit  joins the alpha subunit to form a pituitary FSH secretion inhibitor. 

- Complex with members: INHBA, INHA, INHBB